A KEGG ortholog group

Reactions catalysed:
L-2,4-Diaminobutanoate + Acetyl-CoA <=> N(gamma)-Acetyldiaminobutyrate + CoA (R06978)

Pathways:
Glycine, serine and threonine metabolism (map00260)
Metabolic pathways (map01100)
Microbial metabolism in diverse environments (map01120)

Modules:
Ectoine biosynthesis, aspartate => ectoine (M00033)

Functional classification:
Enzymes > 2. Transferases > 2.3  Acyltransferases > 2.3.1  Transferring groups other than aminoacyl groups > 2.3.1.178  diaminobutyrate acetyltransferase

The ortholog described above: L-2,4-diaminobutyric acid acetyltransferase
KEGG ortholog K06718
Symbol: ectA
EC: 2.3.1.178

Cross-references:
COG: COG0454
GO: 0033816

References:
Louis P and Galinski EA. Characterization of genes for the biosynthesis of the compatible solute ectoine from Marinococcus halophilus and osmoregulated expression in Escherichia coli. Microbiology 143 ( Pt 4):1141-9 (1997) PMID:9141677
